TNS4: pathway-derived functional interactions
Reactome functional interaction network. Organism: Homo sapiens.

- TNS4 is functionally linked, without direction, to [same complex, shared input] HGF, MET.
- TNS4 is functionally linked, without direction, to [same complex] ITGB1.